# N1b-N1y:*-C1x:C1b+C8y-C1x+C8y; N1x-N1y:*-C1x:C1y+C8y-C1y+C8y
KEGG reaction class RC00022 (atom-type changes at the reaction centre, the different atoms and the matched atoms)

Substrate-product pairs:
  Tetrahydrofolate / 5,10-Methylenetetrahydrofolate

Reactions:
  5,10-Methylenetetrahydrofolate + Glycine + H2O <=> Tetrahydrofolate + L-Serine (R00945)
  Glycine + Tetrahydrofolate + NAD+ <=> 5,10-Methylenetetrahydrofolate + Ammonia + CO2 + NADH + H+ (R01221)
  5,10-Methylenetetrahydrofolate + D-Alanine + H2O <=> Tetrahydrofolate + 2-Methylserine (R01225)
  5,10-Methylenetetrahydrofolate + 3-Methyl-2-oxobutanoic acid + H2O <=> Tetrahydrofolate + 2-Dehydropantoate (R01226)
  5,10-Methylenetetrahydrofolate + H2O + dCMP <=> Tetrahydrofolate + 5-Hydroxymethyldeoxycytidylate (R01669)
  5,10-Methylenetetrahydrofolate + tRNA containing uridine at position 54 + FADH2 <=> Tetrahydrofolate + tRNA containing ribothymidine at position 54 + FAD (R03704)
  [Protein]-S8-aminomethyldihydrolipoyllysine + Tetrahydrofolate <=> Dihydrolipoylprotein + 5,10-Methylenetetrahydrofolate + Ammonia (R04125)
  5,10-Methylenetetrahydrofolate + dUMP + NADPH + H+ <=> Tetrahydrofolate + dTMP + NADP+ (R06613)
  Tetrahydrofolate + Formaldehyde <=> 5,10-Methylenetetrahydrofolate + H2O (R09093)
  Sesamin + Tetrahydrofolate <=> (+)-Demethylpiperitol + 5,10-Methylenetetrahydrofolate (R11955)
  (+)-Demethylpiperitol + Tetrahydrofolate <=> (+)-Didemethylpinoresinol + 5,10-Methylenetetrahydrofolate (R11956)
  5,10-Methylenetetrahydrofolate + tRNA containing uridine at position 54 + NADH + H+ <=> Tetrahydrofolate + tRNA containing ribothymidine at position 54 + NAD+ (R12548)

Pathways:
  Glycine, serine and threonine metabolism (rn00260)
  One carbon pool by folate (rn00670)
  Methane metabolism (rn00680)
  Lipoic acid metabolism (rn00785)
  Metabolic pathways (rn01100)
  Carbon metabolism (rn01200)
  Biosynthesis of cofactors (rn01240)

Orthologs:
  glycine cleavage system P protein (glycine dehydrogenase) [EC:1.4.4.2] (K00281)
  glycine cleavage system P protein (glycine dehydrogenase) subunit 1 [EC:1.4.4.2] (K00282)
  glycine cleavage system P protein (glycine dehydrogenase) subunit 2 [EC:1.4.4.2] (K00283)
  dihydrolipoyl dehydrogenase [EC:1.8.1.4] (K00382)
  glycine hydroxymethyltransferase [EC:2.1.2.1] (K00600)
  glycine cleavage system T protein (aminomethyltransferase) [EC:2.1.2.10] (K00605)
  3-methyl-2-oxobutanoate hydroxymethyltransferase [EC:2.1.2.11] (K00606)
  glycine cleavage system H protein (K02437)
  thymidylate synthase (FAD) [EC:2.1.1.148] (K03465)
  Straboviridae dCMP hydroxymethylase [EC:2.1.2.8] (K19796)
  sesamin methylene transferase [EC:2.1.5.1] (K22578)
